# yybP-ykoY regulon

Organism: Shewanella frigidimarina NCIMB 400
Source: RegPrecise 3
Regulator type: RNA regulatory element
Size: 1 genes in 1 operons
Method: comparative genomics reconstruction; positions are relative to the first gene's start codon

Regulated operons:
Operon COG2119
  Element: GACTTGTTTTAGGGG... at -205 (score 52.8)
  COG2119 (Sfri_0575): Predicted memrane protein, COG2119

Regulator family: RF00080
Regulog: yybP-ykoY - Shewanellaceae
